# LPS-assembly protein LptD organic solvent tolerance protein OstA precursor (lptD, PA0595); also called imp; ostA

Organism: Pseudomonas aeruginosa PAO1
Location: Outer Membrane Vesicle
General function: response to stimulus, response to organic substance, membrane organization, lipopolysaccharide transport, Gram-negative-bacterium-type cell outer membrane assembly, lipopolysaccharide export, lipopolysaccharide export